Regulated entity: LMNB1
Type: protein
Organism: Homo sapiens
Identifier: P20700
Protein name: Lamin-B1

Curated causal relations that act on it:
- PRKCB (Protein kinase C beta type) acts, with unknown effect, on LMNB1 by phosphorylation at Ser405 (VTVSRASsSRSVRTT), Ser395 (LKLSPSPsSRVTVSR).
  Evidence (PMID 8034666; Homo sapiens, leukemia cell): Beta II PKC-mediated phosphorylation of lamin B is confined to two sites, Ser395 and Ser405   Comparative tryptic phosphopeptide mapping demonstrates that the beta II PKC site, Ser405, is a prominent target of mitotic lamin B phosphorylation in vivo. beta II PKC translocates to the nucleus during the G2/M phase of cell cycle concomitant with phosphorylation of Ser405, indicating a physiologic role for nuclear beta II PKC activation in mitotic lamin B phosphorylation in vivo.